Organism: Homo sapiens

Regulation collected from pathway and interaction resources:
1. Binding partners, no direction known: MPP3 [HPRD, SPIKE; PMID 16169070, 17145710]

Intercellular roles and location: intracellular

Target: MORN2
Identifier: Q502X0
Protein name: MORN repeat-containing protein 2